Pathway: GMP biosynthesis
Organism: Cytophaga hutchinsonii (strain ATCC 33406 / DSM 1761 / CIP 103989 / NBRC 15051 / NCIMB 9469 / D465)

Class: Purine metabolism

Sub-pathway: GMP from XMP (L-Gln route)
Step 1 of 1: GMP synthase [glutamine-hydrolyzing], gene guaA (CHU_0934), UniProt Q11WK3, EC 6.3.5.2
  XMP + L-glutamine + ATP + H2O = GMP + L-glutamate + AMP + diphosphate + 2 H(+) [RHEA:11680]
  Function: Catalyzes the synthesis of GMP from XMP.
  Evidence for the pathway: by sequence model
